cis-2-Methyl-5-isopropylhexa-2,5-dienal (cpd02708) in ModelSEED biochemistry

formula C10H16O, charge 0, mass 152.0; SMILES C=C(C/C=C(/C)C=O)C(C)C; InChIKey KDMDLRXLBMMBSU-UITAMQMPSA-N

Synonyms: (2Z)-2,6-dimethyl-5-methylidenehept-2-enal; (Z)-2-Methyl-5-isopropylhexa-2,5-dienal; (Z)-2-methyl-5-isopropylhexa-2,5-dienal

KEGG C04435; MetaCyc Z-2-METHYL-5-ISOPROPYLHEXA-25-DIENAL; ChEBI 17546

Consumed in:
- cis-2-Methyl-5-isopropylhexa-2,5-dienal => alpha-Pinene-oxide (rxn02837, EC 5.5.1.10)
- H2O + NAD + cis-2-Methyl-5-isopropylhexa-2,5-dienal => NADH + 2 H+ + cis-2-Methyl-5-isopropylhexa-2,5-dienoic acid (rxn04270, EC 1.2.1.-)